# GPER1
Type: protein
Organism: Homo sapiens
Identifier: Q99527
Protein name: G protein-coupled estrogen receptor 1

Targets:
GPER1 up-regulates 1D-myo-inositol 1,4,5-trisphosphate (small molecule) (indirect). PMID 19549922
GPER1 up-regulates EGFR by binding. PMID 11897506
GPER1 up-regulates GNAQ by binding. PMID 22203955
GPER1 up-regulates the activity of GNAS by binding. PMID 10696571
GPER1 up-regulates the activity of GNB1 by binding. PMID 10696571
GPER1 up-regulates the activity of GNG2 by binding. PMID 10696571
GPER1 up-regulates the activity of hsa-miR-21-5p (microRNA) by post transcriptional regulation (indirect). PMID 25969534